SynGO synapse annotation of Cacna1a
Organism: Rattus norvegicus
Type: Gene Ontology causal activity model
Rationale: SDS-digested freeze-fracture replica-labeling (SDS-FRL) was used to visualize Cav2.1 in the stratum oriens of the hippocampal CA3 area at high resolution. Cav2.1 was enriched in presynaptic active zones compared to extrasynaptic bouton surfaces. Active zones were identified by clusters of intramembrane particles (IMP) as well co-labeling for the presynaptic active zone protein Rim1/2. Two Cav2.1 antibodies, one raised in a rabbit (Rb) and another one in a guinea pig (Gp) against different epitopes, labeled the same presynaptic active zone. These antibodies recognized intracellular epitopes on their target protein and thus were visualized by gold particles on the protoplasmic membrane half (P-face). Gold particles labeling the Cav2.1 subunit could not be found in Cav2.1-/- mice. 14/4/2017 Pim - "integral component of membrane ..." part is derived from the TM domains of Cav2.1.. Experimental description: Adult and P16 Wistar rats, Cav2.1+/- and Cav2.1-/- mice were used.

Annotated activities:
1. activity of Cacna1a [electron microscopy, immunodetection assay: PMID 22683683]
   occurs in: presynaptic active zone membrane (part of hippocampal formation) [PMID 22683683]

Gene products: Cacna1a